Sulfur metabolism in Homo sapiens (Human)

Class: Sulfur metabolism

Member: Golgi-resident adenosine 3',5'-bisphosphate 3'-phosphatase, gene BPNT2, UniProt Q9NX62, EC 3.1.3.7
  adenosine 3',5'-bisphosphate + H2O = AMP + phosphate [RHEA:10040]
  Cofactors: Mg(2+)
  Regulation: Strongly inhibited by lithium.
  Location: Golgi apparatus. Golgi apparatus, trans-Golgi network membrane; Single-pass type II membrane protein
  Function: Exhibits 3'-nucleotidase activity toward adenosine 3',5'-bisphosphate (PAP), namely hydrolyzes adenosine 3',5'-bisphosphate into adenosine 5'-monophosphate (AMP) and a phosphate. May play a role in the formation of skeletal elements derived through endochondral ossification, possibly by clearing adenosine 3',5'-bisphosphate produced by Golgi sulfotransferases during glycosaminoglycan sulfation. Has no activity toward 3'-phosphoadenosine 5'-phosphosulfate (PAPS) or inositol phosphate (IP) substrates including I(1)P, I(1,4)P2, I(1,3,4)P3, I(1,4,5)P3 and I(1,3,4,5)P4.
  Evidence for the pathway: by similarity
